ECHDC3 (Homo sapiens): relations recorded in Comparative Toxicogenomics Database
Gene-to-gene relations here were derived automatically, often by joining two papers through a shared chemical. They need not mean that one gene acts on the other.

ECHDC3 has its expression controlled by NOG [PMID 27188386]; PPARA [PMID 19710929].
ECHDC3 is affected by 17beta-estradiol [PMID 22217510]; Bisphenol B [PMID 34186270]; acrylamide [PMID 32763439]; aflatoxin B1 [PMID 20106945]; all-trans-retinoic acid [PMID 23724009]; avobenzone [PMID 31016361]; benzo[a]pyrene [PMID 27901495, 32234424]; cyclosporin A [PMID 20106945]; dorsomorphin [PMID 27188386]; fonofos [PMID 22847954]; nickel atom [PMID 25583101]; nickel sulfate [PMID 22714537]; norethisterone acetate [PMID 22217510]; paracetamol [PMID 29067470, 33387578]; parathion [PMID 22847954]; phenylmercury acetate [PMID 26272509, 27188386]; pirinixic acid [PMID 19710929]; tanespimycin [PMID 31370342]; terbufos [PMID 22847954]; trichostatin A [PMID 24935251]; valproic acid [PMID 17292431, 23179753, 24935251, 25979313].